seleno-amino acid detoxification and volatilization II

Source: MetaCyc pathway diagram

Processes:
1. SAM + SeMet => SAH + Se-methyl-Se-L-methionine
   catalysed by: methionine S-methyltransferase / selenomethionine Se-methyltransferase
2. Se-methyl-Se-L-methionine + H+ => dimethylselenopropanoate-amine + CO2
3. dimethylselenopropanoate-amine + O2 + H2O => ammonium + hydrogen peroxide + 3-dimethylselenopropionaldehyde
4. H2O + A + 3-dimethylselenopropionaldehyde => A(H2) + H+ + dimethylselenoniopropanoate
5. dimethylselenoniopropanoate => dimethyl selenide + H+ + acrylate

Identifier: PWY-6935
